MNXR157347: Fatty Acid Beta Oxidation (C15->C13), Mitochondrial

Reaction: NADH (MNXM10) + acetyl-CoA (MNXM1104266) + FADH2 (MNXM1105762) + tridecanoyl-CoA(4-) (MNXM1106158) + 3 H(+) (MNXM1) = FAD (MNXM1364149) + pentadecanoyl-CoA (MNXM1370960) + CoA (MNXM727276) + NAD(+) (MNXM8) + H2O (WATER)
Mass and charge balanced.

The same reaction in each source database:
- BiGG FAOXC15C13m (Fatty Acid Beta Oxidation (C15->C13), Mitochondrial): Acetyl-CoA + Flavin adenine dinucleotide reduced + H+ + Nicotinamide adenine dinucleotide - reduced + Tridecanoyl Coenzyme A = Coenzyme A + Flavin adenine dinucleotide oxidized + H2O H2O + Nicotinamide adenine dinucleotide + Pentadecanoyl Coenzyme A
- VMH FAOXC15C13m: Water + Nicotinamide adenine dinucleotide + Coenzyme A + Flavin adenine dinucleotide oxidized + pentadecanoyl Coenzyme A => h + Nicotinamide adenine dinucleotide - reduced + Acetyl-CoA + Flavin adenine dinucleotide reduced + tridecanoylcoa
